Target: PIGF
Organism: Homo sapiens
Identifier: Q07326
Protein name: GPI ethanolamine phosphate transferase, stabilizing subunit

Regulation collected from pathway and interaction resources:
- MYC (Myc proto-oncogene protein) induces transcription of PIGF [DoRothEA-A, HTRI, HTRIdb, RegNetwork, TRED, DoRothEA confidence A; PMID 12747840]
- hsa-miR-125b targets the mRNA of PIGF [miRTarBase; PMID 21703189]

Intercellular roles and location: intracellular, transmembrane